SynGO synapse annotation of Ghsr
GO-CAM causal activity model. Organism: Rattus norvegicus.
Rationale: Fig.1: "Ghrelin was applied for 60 min (Fig. 1A3 and C). In control slices, the average spine density was 0.302/unit area ± 0.039 SEM (n = 30 images taken from 10 slices) (Fig. 1A2). Ghrelin (200 nM) increased the average spine density to 0.499/unit area ± 0.058 SEM (n = 30 images taken from 10 slices, p < 0.001) (Fig. 1A3). The effect of ghrelin was blocked by the ghrelin receptor antagonist, D-Lys3-GHSR-6 (100 uM) (0.333/unit area ± 0.041 SEM, n = 30 images taken from 10 slices), suggesting the involvement of the ghrelin receptor activation and possible downstream signaling cascades in the induction of ghrelin-mediated changes in dendritic spines.". Experimental description: "The hippocampal slice culture was prepared from P6 postnatal male pups of Sprague-Dawley rats ..."
Gene products: Ghsr

Annotated activities:
1. activity of Ghsr [confocal microscopy, pharmacological assay: PMID 22516464]
   part of: regulation of postsynapse organization (occurs in glutamatergic synapse (part of hippocampal formation)) [PMID 22516464]